Dnajc30 (MGI:MGI:1913364)
GO-CAM causal activity model. Organism: Mus musculus.

Other statements:
- Dnajc30 (located in mitochondrion) [high throughput direct assay: PMID 18614015]